Metabolic fluxes in C
Study on roles of anaplerotic pathways in glutamate overproduction of Corynebacterium glutamicum by metabolic flux analysis. Tomokazu Shirai, et al. Microb Cell Fact. 2007;6:19-19. PMC1919393, F3

Metabolic fluxes in C. glutamicum in growth and production phases of two different glutamate production activities. Dotted arrows indicate fluxes for biomass. Left, middle, and right values in boxes indicate fluxes in the growth and production phases, where glutamate fluxes were 20 and 68, respectively. In this study, the fluxes with backward (exchange) reactions, i.e., those in glycolysis, the pentose phosphate pathway, the latter steps of the TCA cycle (succinate → oxaloacetate), and C1 metabolisms, are shown as net values [22]. Abbreviations: Gly, glycine; Ser, serine; Glu, glutamate; G6P, glucose-6-phosphate; F6P, fructose-6-phosphate; FBP, fructose-1,6-bisphosphate; GAP, glyceraldehyde-3-phosphate; PEP, phosphoenolpyruvate; Pyr, pyruvate; Ru5P, ribulose-5-phosphate; R5P, ribose-5-phosphate; Xu5P, xylulose-5-phosphate; S7P, sedoheptulose-7-phosphate; E4P, erythrose-4-phosphate; AcCoA, acetyl-CoA; IsoCit, isocitrate; αKG, 2-oxoglutarate; Suc, succinate; Fum, fumarate; Mal, malate; Oxa, oxaloacetate.
